Organism: Desulforudis audaxviator (strain MP104C)

Sub-pathway: quinolinate from iminoaspartate
Step 1 of 1: Quinolinate synthase, gene nadA (Daud_0121), UniProt B1I1G4, EC 2.5.1.72
  iminosuccinate + dihydroxyacetone phosphate => quinolinate + phosphate + 2 H2O + H(+) [RHEA:25888]
  Cofactors: [4Fe-4S] cluster
  Location: Cytoplasm
  Evidence for the pathway: by sequence model

Pathway: NAD(+) biosynthesis (cofactor biosynthesis) in Desulforudis audaxviator (strain MP104C).
